A KEGG ortholog group

Pathways
* Virion - Hepatitis viruses (map03272)
* ECM-receptor interaction (map04512)
* Cytoskeleton in muscle cells (map04820)
* Hepatitis B (map05161)
* Proteoglycans in cancer (map05205)

Diseases
* Heparan sulfate proteoglycan gene defects (H00493)
* Schwartz-Jampel syndrome (H01777)
* Dyssegmental dysplasia (H02155)

Functional classification
* KEGG Orthology (KO) > Brite Hierarchies > Protein families: signaling and cellular processes > Exosome
* KEGG Orthology (KO) > Brite Hierarchies > Protein families: signaling and cellular processes > Proteoglycans
* Exosome > Exosomal proteins > Exosomal proteins of other body fluids (saliva and urine)
* Proteoglycans > Extracellular matrix (ECM) proteoglycans > Basement membrane proteoglycans

Name of this ortholog: basement membrane-specific heparan sulfate proteoglycan core protein
KEGG ortholog K06255
Symbol: HSPG2

Genes in model organisms
* Homo sapiens (human): HSPG2
* Mus musculus (house mouse): Hspg2
* Rattus norvegicus (rat): Hspg2
* Danio rerio (zebrafish): hspg2

References
* Murdoch AD et al. Primary structure of the human heparan sulfate proteoglycan from basement membrane (HSPG2/perlecan). A chimeric molecule with multiple domains homologous to the low density lipoprotein receptor, laminin, neural cell adhesion molecules, and epidermal growth factor. J Biol Chem 267:8544-57 (1992) PMID:1569102
* Whitelock JM et al. Diverse cell signaling events modulated by perlecan. Biochemistry 47:11174-83 (2008) doi:10.1021/bi8013938
